Pathway: UDP-N-acetyl-alpha-D-glucosamine biosynthesis
Organism: Vibrio vulnificus (strain CMCP6)

Class: Nucleotide-sugar biosynthesis

Sub-pathway: N-acetyl-alpha-D-glucosamine 1-phosphate from alpha-D-glucosamine 6-phosphate (route II)
Step 2 of 2: Bifunctional protein GlmU, gene glmU (VV1_1023), UniProt Q8DDG6, EC 2.7.7.23, 2.3.1.157
  alpha-D-glucosamine 1-phosphate + acetyl-CoA = N-acetyl-alpha-D-glucosamine 1-phosphate + CoA + H(+) [RHEA:13725]
  N-acetyl-alpha-D-glucosamine 1-phosphate + UTP + H(+) = UDP-N-acetyl-alpha-D-glucosamine + diphosphate [RHEA:13509]
  Cofactors: Mg(2+)
  Location: Cytoplasm
  Function: Catalyzes the last two sequential reactions in the de novo biosynthetic pathway for UDP-N-acetylglucosamine (UDP-GlcNAc). The C-terminal domain catalyzes the transfer of acetyl group from acetyl coenzyme A to glucosamine-1-phosphate (GlcN-1-P) to produce N-acetylglucosamine-1-phosphate (GlcNAc-1-P), which is converted into UDP-GlcNAc by the transfer of uridine 5-monophosphate (from uridine 5-triphosphate), a reaction catalyzed by the N-terminal domain.
  Evidence for the pathway: by sequence model

Sub-pathway: UDP-N-acetyl-alpha-D-glucosamine from N-acetyl-alpha-D-glucosamine 1-phosphate
Step 1 of 1: Bifunctional protein GlmU, gene glmU (VV1_1023), UniProt Q8DDG6, EC 2.7.7.23, 2.3.1.157
  alpha-D-glucosamine 1-phosphate + acetyl-CoA = N-acetyl-alpha-D-glucosamine 1-phosphate + CoA + H(+) [RHEA:13725]
  N-acetyl-alpha-D-glucosamine 1-phosphate + UTP + H(+) = UDP-N-acetyl-alpha-D-glucosamine + diphosphate [RHEA:13509]
  Cofactors: Mg(2+)
  Location: Cytoplasm
  Function: Catalyzes the last two sequential reactions in the de novo biosynthetic pathway for UDP-N-acetylglucosamine (UDP-GlcNAc). The C-terminal domain catalyzes the transfer of acetyl group from acetyl coenzyme A to glucosamine-1-phosphate (GlcN-1-P) to produce N-acetylglucosamine-1-phosphate (GlcNAc-1-P), which is converted into UDP-GlcNAc by the transfer of uridine 5-monophosphate (from uridine 5-triphosphate), a reaction catalyzed by the N-terminal domain.
  Evidence for the pathway: by sequence model
